ModelSEED biochemistry: compounds

1,2:3,4-butadiene diepoxide (cpd33735): formula C4H6O2, charge 0, mass 86.09; SMILES C1OC1C1CO1; InChIKey ZFIVKAOQEXOYFY-UHFFFAOYSA-N; synonyms 1,3-butadiene diepoxide; 2,2'-bioxirane; diepoxybutane; dioxybutadiene; MetaCyc CPD-20308
acetyl-methanofuran e (cpd33736): formula C54H63N9O28, charge -8, mass 1286.135; SMILES CC(=O)NCc1cc(COc2ccc(CCNC(=O)CC[C@H](NC(=O)CC[C@H](NC(=O)CC[C@H](NC(=O)CC(NC(=O)CC(O)C(=O)N[C@@H](CCC(=O)N[C@@H](CCC(=O)N[C@@H](CCC(=O)[O-])C(=O)[O-])C(=O)[O-])C(=O)[O-])C(=O)[O-])C(=O)[O-])C(=O)[O-])C(=O)[O-])cc2)co1; InChIKey IQNQHVCBNDLPPP-TZZWSZTESA-F; MetaCyc CPD-17240
9,16-dihydroxyhexadecanoate (cpd33740): formula C16H31O4, charge -1, mass 287.418; SMILES O=C([O-])CCCCCCCC(O)CCCCCCCO; InChIKey XSIHTLJPWOWWPE-UHFFFAOYSA-M; synonyms 9,16-dihydroxypalmitate; MetaCyc CPD-17653
3-mercapto-3-methylbutyl acetate (cpd33742): formula C7H14O2S, charge 0, mass 162.246; SMILES CC(=O)OCCC(C)(C)S; InChIKey HEZWKNVLHZGPOE-UHFFFAOYSA-N; synonyms 3-methyl-3-sulfanylbutyl acetate; MetaCyc CPD-21350
N-(3-aminopropyl)acetamide (cpd33743): formula C5H13N2O, charge 1, mass 117.17; SMILES CC(=O)NCCC[NH3+]; InChIKey YFZBPSXRYCOKCW-UHFFFAOYSA-O; synonyms N-acetyl-1,3-diaminopropane; N-acetyl-propane-1,3-diamine; MetaCyc CPD-21068; reaction: Acetyl-CoA + 1,3-Propanediamine <=> CoA + H+ + N-(3-aminopropyl)acetamide (rxn45674)
kynurate (cpd33744): formula C11H10NO4, charge -1, mass 220.204; SMILES O=CNc1ccccc1C(=O)CCC(=O)[O-]; InChIKey WREZIFMYXDIZJT-UHFFFAOYSA-M; synonyms kynuric acid; MetaCyc CPD-21501; reaction: H+ + O2- + 3-(1H-indol-3-yl)propanoate cation radical => kynurate (rxn40694)
hemanthamine (cpd33747): formula C17H20NO4, charge 1, mass 301.341; SMILES CO[C@@H]1C=C[C@@]23c4cc5c(cc4C[NH+](C[C@H]2O)[C@H]3C1)OCO5; InChIKey YGPRSGKVLATIHT-BEMMVCDISA-O; MetaCyc CPD-19429; reaction: S-Adenosyl-L-methionine + 11-hydroxyvittatine <=> S-Adenosyl-homocysteine + H+ + hemanthamine (rxn45312)
N-acetyl-L-alanine (cpd33748): formula C5H8NO3, charge -1, mass 130.123; SMILES CC(=O)N[C@@H](C)C(=O)[O-]; InChIKey KTHDTJVBEPMMGL-VKHMYHEASA-M; synonyms N-acetylalanine; NN-acetylalanine; MetaCyc CPD-20331
cilofungin (cpd33750): formula C49H71N7O17, charge 0, mass 1030.137; SMILES CCCCCCCCOc1ccc(C(=O)N[C@H]2C[C@@H](O)[C@@H](O)NC(=O)[C@@H]3[C@@H](O)[C@@H](C)CN3C(=O)[C@H]([C@@H](C)O)NC(=O)[C@H]([C@H](O)[C@@H](O)c3ccc(O)cc3)NC(=O)[C@@H]3C[C@@H](O)CN3C(=O)[C@H]([C@@H](C)O)NC2=O)cc1; InChIKey ZKZKCEAHVFVZDJ-MTUMARHDSA-N; MetaCyc CPD-17734; reaction: cilofungin => echinocandin B nucleus (rxn42558)
2-octanone (cpd33751): formula C8H16O, charge 0, mass 128.214; SMILES CCCCCCC(C)=O; InChIKey ZPVFWPFBNIEHGJ-UHFFFAOYSA-N; synonyms n-hexyl methyl ketone; octan-2-one; MetaCyc CPD-18988; ChEBI 87434; reaction: NADPH + H+ + 2-octanone <=> NADP + (2R)-octan-2-ol (rxn56473)
dihydroilludin M (cpd33752): formula C15H22O3, charge 0, mass 250.337; SMILES CC1=C2C(=CC(C)(C)[C@@H]2O)[C@@H](O)[C@](C)(O)C12CC2; InChIKey MBTBAQPUVNSQEB-BZPMIXESSA-N; MetaCyc CPD-20151
3-methylpentanoyl-CoA (cpd33753): formula C27H42N7O17P3S, charge -4, mass 861.647; SMILES CCC(C)CC(=O)SCCNC(=O)CCNC(=O)[C@H](O)C(C)(C)COP(=O)([O-])OP(=O)([O-])OC[C@H]1O[C@@H](n2cnc3c(N)ncnc32)[C@H](O)[C@@H]1OP(=O)([O-])[O-]; InChIKey MJSAQAWCQFOQKK-SNIDVWGTSA-J; synonyms 3-methylvaleryl-CoA; MetaCyc CPD-20279; ChEBI 167613; reaction: ATP + CoA + 3-methylpentanoate <=> PPi + AMP + 3-methylpentanoyl-CoA (rxn56214)
chloroeremomycin (cpd33754): formula C73H90Cl2N10O26, charge 2, mass 1594.471; SMILES C[NH2+][C@H](CC(C)C)C(=O)NC1C(=O)N[C@@H](CC(N)=O)C(=O)NC2C(=O)N[C@H]3C(=O)NC(C(=O)NC(C(=O)[O-])c4cc(O)cc(O)c4-c4cc3ccc4O)[C@H](O[C@H]3C[C@](C)([NH3+])[C@@H](O)[C@H](C)O3)c3ccc(c(Cl)c3)Oc3cc2cc(c3O[C@@H]2O[C@H](CO)[C@@H](O)[C@H](O)[C@H]2O[C@H]2C[C@](C)([NH3+])[C@@H](O)[C@H](C)O2)Oc2ccc(cc2Cl)[C@H]1O; InChIKey XJHXLMVKYIVZTE-ONDPZZHOSA-P; MetaCyc CPD-14693; reaction: dTDP-L-epivancosamine + 4-epi-balhimycin <=> H+ + dTDP + chloroeremomycin (rxn43906)
3,5-di-O-(beta-glucopyranosyl) cyanidin 6"-O-4,6"'-O-1-cyclic malate (cpd33758): formula C31H32O19, charge 0, mass 708.582; SMILES O=C1CC(O)C(=O)OC[C@@H]2O[C@H](Oc3cc([O-])cc4[o+]c(-c5ccc(O)c(O)c5)c(cc34)O[C@@H]3O[C@H](CO1)[C@@H](O)[C@H](O)[C@H]3O)[C@@H](O)[C@H](O)[C@H]2O; InChIKey QFZHDMKCXNVVKG-IARMHKLFSA-N; MetaCyc CPD-15295
Gly-Tyr (cpd33759): formula C11H14N2O4, charge 0, mass 238.243; SMILES [NH3+]CC(=O)N[C@@H](Cc1ccc(O)cc1)C(=O)[O-]; InChIKey XBGGUPMXALFZOT-VIFPVBQESA-N; synonyms glycyl-L-tyrosine; MetaCyc CPD-20346
beta-lactose 6'-phosphate (cpd33763): formula C12H21O14P, charge -2, mass 420.263; SMILES O=P([O-])([O-])OC[C@H]1O[C@@H](O[C@H]2[C@H](O)[C@@H](O)[C@H](O)O[C@@H]2CO)[C@H](O)[C@@H](O)[C@H]1O; InChIKey ITPHOIFCAFNCLL-DCSYEGIMSA-L; MetaCyc CPD-15974; reaction: H+ [inside] + beta-Lactose [outside] + PTSH-PHOSPHORYLATED [inside] <=> Protein-Histidines [inside] + beta-lactose 6'-phosphate [inside] (rxn43714)
35-aminobacteriohopane-32,33,34-triol (cpd33767): formula C35H64NO3, charge 1, mass 546.895; SMILES CC(CC[C@@H](O)[C@@H](O)[C@@H](O)C[NH3+])C1CC[C@@]2(C)C1CC[C@]1(C)C2CCC2[C@@]3(C)CCCC(C)(C)C3CC[C@]21C; InChIKey DYJIJIUSBPCLMI-CFWIQLKESA-O; synonyms LMPR04000005; aminobacteriohopanetriol; MetaCyc CPD-14521; reaction: L-Glutamate + formyl hopane <=> 2-Oxoglutarate + 35-aminobacteriohopane-32,33,34-triol (rxn41079)
Coalpha-[alpha-(2-methyladen-7-yl)]-Cobeta-methylcobamide (cpd33770): formula C60H88CoN16O14P, charge 0, mass 1347.358; SMILES CC1=C2[N+]3=C(C=C4[N+]5=C(C(C)=C6[N]7[C@@H]8[C@H](CC(N)=O)[C@]6(C)CCC(=O)NC[C@H](C)OP(=O)([O-])O[C@H]6[C@@H](O)[C@H](O[C@@H]6CO)n6c[n+](c9nc(C)nc(N)c96)[Co-3]753([CH3])[N+]3=C1[C@@H](CCC(N)=O)[C@](C)(CC(N)=O)[C@]83C)[C@@H](CCC(N)=O)C4(C)C)[C@@H](CCC(N)=O)[C@]2(C)CC(N)=O; InChIKey XQRORRPVSHGWQW-ILVYBXTFSA-L; MetaCyc CPD-20873
mannose-(1D-myo-inositol 1-phosphate)2 (cpd33771): formula C18H31O22P2, charge -3, mass 661.377; SMILES O=P([O-])([O-])O[C@@H]1[C@H](O)[C@H](O)[C@@H](O)[C@H](O)[C@H]1OC1O[C@H](COP(=O)([O-])O[C@@H]2[C@H](O)[C@H](O)[C@@H](O)[C@H](O)[C@H]2O)[C@@H](O)[C@H](O)[C@@H]1O; InChIKey DKHMHRQWWQWLAI-PNMGQCLPSA-K; synonyms (1R,2R,3R,4R,5S,6R)-2,3,4,5-tetrahydroxy-6-{[6-O-({[(1S,2R,3R,4S,5S,6R)-2,3,4,5,6-pentahydroxycyclohexyl]oxy}phosphinato)-D-mannopyranosyl]oxy}cyclohexyl phosphate; Ins-1-P-6-Man-1-2-Ins-1-P(3-); mannosyldiinositol-1-phosphate; MetaCyc CPD-16384; ChEBI 139148; reaction: H2O + an inositol phosphomannosylinositol-1-phospho-N-acyl-(4R)-4-hydroxysphinganine <=> H+ + Ceramide II + mannose-(1D-myo-inositol 1-phosphate)2 (rxn53949)
beta-L-vancosamine (cpd33772): formula C7H16NO3, charge 1, mass 162.208; SMILES C[C@@H]1O[C@H](O)C[C@](C)([NH3+])[C@@H]1O; InChIKey OIJZDPGKNVKVBL-YTLHQDLWSA-O; MetaCyc CPD-16438
alpha-L-guluronate (cpd33773): formula C6H9O7, charge -1, mass 193.133; SMILES O=C([O-])[C@@H]1O[C@@H](O)[C@@H](O)[C@@H](O)[C@@H]1O; InChIKey AEMOLEFTQBMNLQ-AZLKCVHYSA-M; MetaCyc CPD-15204
O-butanoyl-L-carnitine (cpd33774): formula C11H21NO4, charge 0, mass 231.291; SMILES CCCC(=O)O[C@H](CC(=O)[O-])C[N+](C)(C)C; InChIKey QWYFHHGCZUCMBN-SECBINFHSA-N; synonyms (3R)-3-(butyryloxy)-4-(trimethylammonio)butanoate; (3R)-3-(butyryloxy)-4-(trimethylazaniumyl)butanoate; Butyryl-L-carnitine; Butyrylcarnitine; L-Carnitine butyryl ester; O-butanoyl-(R)-carnitine; butyryl-carnitine; n-Butyryl-L-(-)-carnitin; MetaCyc CPD-19738; ChEBI 21949; reaction: Butyryl-CoA + Carnitine <=> CoA + O-butanoyl-L-carnitine (rxn45929)
12-oxo-9-hydroxy-10[E],15(Z)-octadecadienoate (cpd33775): formula C18H29O4, charge -1, mass 309.425; SMILES CC/C=C\CCC(=O)/C=C/C(O)CCCCCCCC(=O)[O-]; InChIKey AAJBIBPYWAVKOQ-KQTUSCDLSA-M; synonyms 12-oxo-9-hydroxy-10[E],15(Z)-octadecadienoic acid; 13-gamma-ketol; MetaCyc CPD-19356
1,4-benzothiazinyl-alanine (cpd33777): formula C12H13N2O5S, charge -1, mass 297.305; SMILES [NH3+][C@@H](Cc1cc(O)c2c(c1)SCC(C(=O)[O-])N2)C(=O)[O-]; InChIKey ACUWXAUSGNGBKQ-PKPIPKONSA-M; MetaCyc CPD-15155; reaction: Cysteinyldopa => H2O + H+ + 1,4-benzothiazinyl-alanine (rxn47843)
solasodine 3-O-beta-D-galactoside (cpd33779): formula C33H54NO7, charge 1, mass 575.784; SMILES C[C@@H]1CC[C@@]2([NH2+]C1)O[C@H]1C[C@H]3[C@@H]4CC=C5C[C@@H](O[C@@H]6O[C@H](CO)[C@H](O)[C@H](O)[C@H]6O)CC[C@]5(C)[C@H]4CC[C@@]3(C)[C@H]1[C@@H]2C; InChIKey XMLLJGHZPHTUKK-VZNIMFFESA-O; synonyms solasodine galactoside; MetaCyc CPD-18738; reaction: Solasodine + UDP-D-galactopyranose <=> UDP + H+ + solasodine 3-O-beta-D-galactoside (rxn60378)
8-Propionyl-neosolaniol (cpd33782): formula C22H30O9, charge 0, mass 438.474; SMILES CCC(=O)O[C@H]1C[C@@]2(COC(C)=O)C(C=C1C)OC1[C@H](O)[C@@H](OC(C)=O)C2(C)C12CO2; InChIKey ZSGWJLBSFZRJAT-ZCJGQMPNSA-N; synonyms 8-propionylneosolaniol; P-NEO; MetaCyc CPD-18506
5,10-methylene-H4PteGlu2 (cpd33784): formula C25H27N8O9, charge -3, mass 583.536; SMILES Nc1nc2c(c(=O)[nH]1)N1CN(c3ccc(C(=O)N[C@@H](CCC(=O)N[C@@H](CCC(=O)[O-])C(=O)[O-])C(=O)[O-])cc3)C[C@H]1CN2; InChIKey AHTGOXIPWBOHFC-PMPSAXMXSA-K; synonyms 5,10-methylenetetrahydropteroyl di-L-glutamate; MetaCyc CPD-17118
(2R,4R,6R,8R)-2,4,6,8-tetramethyltetracosanoate (cpd33785): formula C28H55O2, charge -1, mass 423.741; SMILES CCCCCCCCCCCCCCCC[C@@H](C)C[C@@H](C)C[C@@H](C)C[C@@H](C)C(=O)[O-]; InChIKey QXFYLAMDZNGJJO-FPCALVHFSA-M; synonyms (2R,4R,6R,8R)-2,4,6,8-tetramethyltetracosanoic acid; C28 mycocerosate; C28 mycocerosic acid; MetaCyc CPD-18662
alpha-NADP+ (cpd33786): formula C21H25N7O17P3, charge -3, mass 740.386; SMILES NC(=O)c1ccc[n+]([C@H]2O[C@H](COP(=O)([O-])OP(=O)([O-])OC[C@H]3O[C@@H](n4cnc5c(N)ncnc54)[C@H](OP(=O)([O-])[O-])[C@@H]3O)[C@@H](O)[C@H]2O)c1; InChIKey XJLXINKUBYWONI-OPDHFMQKSA-K; MetaCyc CPD-16007
(31R)-8-ethyl-12-methylbacteriochlorophyll d (cpd33788): formula C48H58MgN4O4, charge 0, mass 778.308; SMILES CCC1=C(C)C2=Cc3c([C@@H](C)O)c(C)c4[n]3[Mg]35<-[N]2=C1C=c1c(C)c2c([n]13)=C(CC2=O)C1=[N]->5C(=C4)[C@@H](C)[C@@H]1CCC(=O)OC/C=C(\C)CC/C=C(\C)CCC=C(C)C; MetaCyc CPD-18850; reaction: H+ + Farnesyldiphosphate + (31R)-8-ethyl-12-methylbacteriochlorophyllide d <=> PPi + (31R)-8-ethyl-12-methylbacteriochlorophyll d (rxn45503)
2,2,4-trimethylpentane (cpd33789): formula C8H18, charge 0, mass 114.23; SMILES CC(C)CC(C)(C)C; InChIKey NHTMVDHEPJAVLT-UHFFFAOYSA-N; synonyms isooctane; MetaCyc CPD-19039
2-acetamido-4-amino-2,4,6-trideoxy-D-galactose (cpd33790): formula C8H17N2O4, charge 1, mass 205.233; SMILES CC(=O)N[C@H]1C(O)O[C@H](C)[C@H]([NH3+])[C@@H]1O; InChIKey ISOLGZVBSWHFJY-XLBMPYLXSA-O; synonyms acetamido-4-amino-6-deoxygalactopyranose; MetaCyc CPD-19333
HT-2 toxin (cpd33791): formula C22H32O8, charge 0, mass 424.49; SMILES CC(=O)OC[C@]12C[C@H](OC(=O)CC(C)C)C(C)=CC1OC1[C@H](O)[C@@H](O)C2(C)C12CO2; InChIKey PNKLMTPXERFKEN-ZCJGQMPNSA-N; MetaCyc CPD-18504
C60 dolichol phosphate (cpd33794): formula C60H99O4P, charge -2, mass 915.413; SMILES CC(C)=CCC/C(C)=C/CC/C(C)=C/CC/C(C)=C\CC/C(C)=C\CC/C(C)=C\CC/C(C)=C\CC/C(C)=C\CC/C(C)=C\CC/C(C)=C\CC/C(C)=C\CCC(C)CCOP(=O)([O-])[O-]; InChIKey WNNPQUVAIXAYLP-WJMBIAOQSA-L; synonyms dolichol-12 phosphate; MetaCyc CPD-17826
17-hydroxygeranyllinalool (cpd33796): formula C20H34O2, charge 0, mass 306.487; SMILES C=CC(C)(O)CC/C=C(\C)CC/C=C(\C)CC/C=C(/C)CO; InChIKey FXCMHFSMYIMLRR-MIWIKGIMSA-N; MetaCyc CPD-20542
12-hydroxydodecanoyl-CoA (cpd33797): formula C33H54N7O18P3S, charge -4, mass 961.807; SMILES CC(C)(COP(=O)([O-])OP(=O)([O-])OC[C@H]1O[C@@H](n2cnc3c(N)ncnc32)[C@H](O)[C@@H]1OP(=O)([O-])[O-])[C@@H](O)C(=O)NCCC(=O)NCCSC(=O)CCCCCCCCCCCO; InChIKey ZCRRHZUCLLDPCW-GMHMEAMDSA-J; synonyms 12-hydroxylauroyl-CoA; omega-hydroxydodecanoyl-CoA; omega-hydroxylauroyl-CoA; MetaCyc CPD-17619
D-glycero-alpha-D-talo-oct-2-ulopyranosonate (cpd33798): formula C8H13O9, charge -1, mass 253.185; SMILES O=C([O-])[C@]1(O)O[C@H]([C@H](O)CO)[C@H](O)[C@H](O)[C@@H]1O; InChIKey GQQWVQCNFJXTNV-CXERMUKYSA-M; synonyms D-glycero-alpha-D-talo-oct-2-ulopyranosonic acid; alpha-D-Ko; alpha-Ko; alpha-ketooctonate; MetaCyc CPD-18119